Organisms with evidence: Hyperthermus butylicus
Source: MetaCyc
The source copy stores no step order; order and directions below are inferred from shared metabolites.

Reaction steps:
1. propane-1,3-diamine + S-adenosyl 3-(methylsulfanyl)propylamine => norspermidine + H+ + S-methyl-5'-thioadenosine (EC 2.5.1.23)
   enzyme: sym-norspermidine synthase [Hyperthermus butylicus], encoded by speE1 (Hbut_0057)
2. S-adenosyl 3-(methylsulfanyl)propylamine + norspermidine => S-methyl-5'-thioadenosine + norspermine + H+ (EC 2.5.1.126)
   enzyme: norspermine synthase [Hyperthermus butylicus], encoded by speE2 (Hbut_0383)
3. S-adenosyl 3-(methylsulfanyl)propylamine + norspermine => S-methyl-5'-thioadenosine + caldopentamine + H+ (EC 2.5.1.127)
   enzyme: caldopentamine synthase [Hyperthermus butylicus], encoded by speE2 (Hbut_0383)

Genes (2): speE1, speE2

This is the pathway long-chain polyamine biosynthesis

Identifier: PWY-8115
Pathway class: Amide, Amidine, Amine, and Polyamine Biosynthesis
Expected taxonomic range: Archaea
